Pathway: L-methionine biosynthesis via salvage pathway
Organism: Haemophilus influenzae (strain 86-028NP)

Class: Amino-acid biosynthesis

Sub-pathway: S-methyl-5-thio-alpha-D-ribose 1-phosphate from S-methyl-5'-thioadenosine (hydrolase route)
Step 1 of 2: 5'-methylthioadenosine/S-adenosylhomocysteine nucleosidase, gene mtnN (NTHI1389), UniProt Q4QL83, EC 3.2.2.9
  S-adenosyl-L-homocysteine + H2O = S-(5-deoxy-D-ribos-5-yl)-L-homocysteine + adenine [RHEA:17805]
  S-methyl-5'-thioadenosine + H2O = 5-(methylsulfanyl)-D-ribose + adenine [RHEA:13617]
  5'-deoxyadenosine + H2O => 5-deoxy-D-ribose + adenine [RHEA:29859]
  Function: Catalyzes the irreversible cleavage of the glycosidic bond in both 5'-methylthioadenosine (MTA) and S-adenosylhomocysteine (SAH/AdoHcy) to adenine and the corresponding thioribose, 5'-methylthioribose and S-ribosylhomocysteine, respectively. Also cleaves 5'-deoxyadenosine, a toxic by-product of radical S-adenosylmethionine (SAM) enzymes, into 5-deoxyribose and adenine.
  Evidence for the pathway: by sequence model
